DIAPH2 (diaphanous homolog 2 (Drosophila))
Signalling relations curated in SPIKE. Organism: Homo sapiens.

Interacts with: CDC42 (Y2H) [PMID 20936779]; CBX3 (IP) [PMID 16713569]; HGS (IP) [PMID 16713569]